Pathway figure: IQGAP3-mediated signalings governing cell proliferation, EMT, and DNA repair
Paper: IQGAP3, the overlooked oncogenic twin of IQGAP1: mapping its interactome and functional roles across cellular signaling and cancer. Samudrajit Basu, et al. Cell Commun Signal. 2026;24(NA). PMC13273963, F5
Possible Homo sapiens genes, matched automatically to the figure's text: IQGAP3, RAD17, MRE11, ATM, ATR, PTEN, PDK1, TGFBR1, SMAD2, SMAD3, SMAD4

Caption: IQGAP3-mediated signalings governing cell proliferation, EMT, and DNA repair. Illustration of the diverse molecular interactions through which IQGAP3 modulates key signaling pathways involved in cancer progression, genomic stability, EMT, and DNA Repair. a RAS/RAF/MEK/ERK pathway: IQGAP3 binds to RAS-GTP and facilitates RAF and MEK phosphorylation, leading to ERK activation. Activated ERK promotes G1/S phase transition and cell proliferation. b DNA damage response: IQGAP3 interacts with Rad17 and activates the ATM/ATR-Chk2/Chk1 signaling, promoting efficient DNA repair via homologous recombination and non-homologous end joining, thus contributing to radio-resistance. c PI3K-AKT signaling axis: In the presence of IQGAP3, the interaction between PKCα and PKCδ is inhibited, resulting in phosphorylation of PKCα and activation of PI3K, leading to PIP3 generation and AKT activation, while inhibiting PTEN. IQGAP3 depletion disrupts this coordination, reducing AKT phosphorylation and suppressing proliferation. d TGF-β/SMAD signaling: IQGAP3 facilitates Smad2/3 phosphorylation and nuclear translocation even in the absence of TGF-β ligand, promoting Smad-dependent gene transcription. (Created in https://BioRender.com)
